Reaction: S-adenosyl-L-homocysteine (MNXM1102167) + H(+) (MNXM1) + kaempferide (MNXM4628) = S-adenosyl-L-methionine (MNXM1363767) + kaempferol (MNXM1672)
Mass and charge balanced.
Compounds:
- S-adenosyl-L-homocysteine (MNXM1102167; chebi:57856), C14H20N6O5S, charge 0, SMILES NC1=NC=NC2=C1N=CN2[C@@H]1O[C@H](CSCC[C@H]([NH3+])C(=O)[O-])[C@@H](O)[C@H]1O
- H(+) (MNXM1; mnx:PROTON), H, charge 1, SMILES [H+]
- kaempferide (MNXM4628; chebi:58925), C16H11O6, charge -1, SMILES COC1=CC=C(C2=C([O-])C(=O)C3=C(C=C(O)C=C3O)O2)C=C1
- S-adenosyl-L-methionine (MNXM1363767; chebi:59789), C15H23N6O5S, charge 1, SMILES C[S+](CC[C@H]([NH3+])C(=O)[O-])C[C@H]1O[C@@H](N2C=NC3=C2N=CN=C3N)[C@H](O)[C@@H]1O
- kaempferol (MNXM1672; chebi:58573), C15H9O6, charge -1, SMILES O=C1C([O-])=C(C2=CC=C(O)C=C2)OC2=C1C(O)=CC(O)=C2

The same reaction in each source database:
- KEGG: Kaempferol + S-Adenosyl-L-methionine <=> Kaempferide + S-Adenosyl-L-homocysteine
- MetaCyc: S-adenosyl-L-methionine + kaempferol => H+ + S-adenosyl-L-homocysteine + kaempferide
- Rhea: kaempferol + S-adenosyl-L-methionine = kaempferide + S-adenosyl-L-homocysteine + H(+)
- ModelSEED: S-Adenosyl-L-methionine + Kaempferol = S-Adenosyl-homocysteine + H+ + Kaempferide

Names: S-adenosyl-L-methionine:kaempferol 4'-O-methyltransferase; kaempferol 4'-O-methyltransferase
EC numbers: 2.1.1.155 (kaempferol 4'-O-methyltransferase)
Source identifiers: KEGG R06807, MetaCyc 2.1.1.155-RXN, Rhea 15105, ModelSEED rxn39774
MetaNetX MNXR195983
